Tumor metabolism regulating chemosensitivity in ovarian cancer
Tumor metabolism regulating chemosensitivity in ovarian cancer. Chae Young Han, et al. Genes Cancer. 2018 May;9(5-6):155-175. PMC6305103, Figure 2

Enhanced glycolysis in cancer cells, through a combination of metabolic pathways, drives glucose utilization to fulfill high anabolic demands. In this schematic diagram of the glycolysis pathway, metabolites are shown as square boxes. Key regulatory molecules which either promote (yellow box) or suppresses (purple box) glycolytic enzymes and metabolites such as G-6-P are shown. GLUT (glucose transporter), G-6-P (glucose-6-phosphate), F-6-P (fructose-6-phosphate), F-1,6-BP (fructose-1,6-bisphosphate), G-3-P( glyceraldehyde 3-phosphate), 1,3-BPG (1,3-bisphosphoglycerate), 2-PG (2-phosphoglycerate), 3-PG (3-phophosphoglycerate); PEP (phosphoenolpyruvate), PFK (phosphofructokinase), GAPDH (glyceraldehyde 3-phosphate dehydrogenase), TIGAR (TP53-inducible glycolysis and apoptosis regulator), ENO (enolase), MCT (monocarboxylate transporter). mTORC1 (mTOR complex 1), Mutant p53 (defect p53), PFKFB (6‑phosphofructo 2‑kinase/fructose‑2,6‑bisphosphatase), Akt (Protein Kinase B), HIF-1α (hypoxia Inducible Factor-1α), c-Myc (v-myc avian myelocytomatosis viral oncogene homolog), and LPA (Lysophosphatidic acid).

Automatic matches of the figure's words to Homo sapiens gene names (unchecked): KRAS, BRAF, MYC, LPA, PTEN, TIGAR, GAPDH, PKM
